# References for The Gassericin (Gassericin) Family (TC 1.C.83)

Kalmokoff, M.L. and R.M. Teather. (1997). Isolation and characterization of a bacteriocin (Butyrivibriocin AR10) from the ruminal anaerobe Butyrivibrio fibrisolvens AR10: evidence in support of the widespread occurrence of bacteriocin-like activity among ruminal isolates of B. fibrisolvens. Appl. Environ. Microbiol. 63: 394-402.
Kalmokoff, M.L., T.D. Cyr, M.A. Hefford, M.F. Whitford, and R.M. Teather. (2003). Butyrivibriocin AR10, a new cyclic bacteriocin produced by the ruminal anaerobe Butyrivibrio fibrisolvens AR10: characterization of the gene and peptide. Can. J. Microbiol. 49: 763-773.
Kawai, Y., Y. Ishii, K. Arakawa, K. Uemura, B. Saitoh, J. Nishimura, H. Kitazawa, Y. Yamazaki, Y. Tateno, T. Itoh, and T. Saito. (2004). Structural and functional differences in two cyclic bacteriocins with the same sequences produced by lactobacilli. Appl. Environ. Microbiol. 70(5):2906-11.
Maqueda, M., M. Sánchez-Hidalgo, M. Fernández, M. Montalbán-López, E. Valdivia, and M. Martínez-Bueno. (2008). Genetic features of circular bacteriocins produced by Gram-positive bacteria. FEMS Microbiol. Rev. 32: 2-22.
van Belkum, M.J., L.A. Martin-Visscher, and J.C. Vederas. (2011). Structure and genetics of circular bacteriocins. Trends Microbiol. 19: 411-418.